Target: CHIC2
Organism: Homo sapiens
Identifier: Q9UKJ5
Protein name: Cysteine-rich hydrophobic domain-containing protein 2

Regulation collected from pathway and interaction resources:
1. AR (Androgen receptor) regulates transcription of CHIC2 [HTRIdb; PMID 20610535]
2. FOXP3 (Forkhead box protein P3) regulates transcription of CHIC2 [HTRIdb; PMID 20554955]
3. Binding partners, no direction known: CATSPER1 [HPRD, HuRI, IntAct, SPIKE; PMID 16189514, 32296183]; CDR2 [HuRI, IntAct; PMID 25416956, 30886144, 32296183]; HOXA1 [HPRD, HuRI, IntAct, SPIKE; PMID 16189514, 32296183]; KRTAP10-8 [HuRI, IntAct; PMID 25416956, 32296183]; KRTAP4-12 [HPRD, SPIKE; PMID 16189514, 16713569]; KRTAP5-9 [HuRI, IntAct; PMID 25416956, 32296183]; MDFI [HPRD, SPIKE; PMID 16189514, 16713569]; OTX1 [HPRD, HuRI, IntAct, SPIKE; PMID 16189514, 32296183]; PLEKHF2 [HPRD, IntAct, SPIKE; PMID 16189514, 19060904]; TOP3B [HPRD, SPIKE; PMID 16189514]; U2AF2 [HPRD, SPIKE; PMID 16189514, 16713569]

Intercellular roles and location: intracellular, plasma membrane, transmembrane, transmembrane predicted